Reaction: ATP + 5-Bromo-dUDP <-> ADP + 5-Bromo-dUDP (SABIO-RK)

Mycobacterium tuberculosis: dTMP kinase (EC 2.7.4.9), tmk (P9WKE1). Source: Thymidylate kinase of Mycobacterium tuberculosis: a chimera sharing properties common to eukaryotic and bacterial enzymes (PMID 11369858).
  - 5-Bromo-dUDP + ATP => ADP + 5-Bromo-dUDP; recombinant; pH 7.4, 30 °C; Vmax 0.0001637 mol s^-1 g^-1, Km(5-Bromo-dUDP) 3e-05 M, concentration(5-Bromo-dUDP) 5e-05 to 0.0036 M, concentration(ATP) 0.0005 M